CCNG1: innate immunity interactions
Curated in InnateDB. Organism: Homo sapiens.

- CCNG1 physically associates with TNIP1 (physical association). pull down, epithelial cell, embryonic kidney cell line, PMID 21988832